Organism: Homo sapiens

Receptors in cell-cell communication lists:
- ENG (Endoglin): listed by Cellinker (via LIANA)

Ligand: ZYX
Protein name: Zyxin